# Chorismate <=> Salicylate + Pyruvate
KEGG reaction R06603

Equation
Chorismate <=> Salicylate + Pyruvate

Compounds
* Pyruvate (C00022, C3H4O3)
* Chorismate (C00251, C10H10O6)
* Salicylate (C00805, C7H6O3)

Substrate-product pairs
* Chorismate / Salicylate (RC01546)
* Pyruvate / Chorismate (RC02148)
